Pathway figure: Illustrated summary of Hedgehog pathway and its effetcs at different stages in the formation and progression of ductal pancreatic carcinoma
Paper: Differential role of Hedgehog signaling in human pancreatic (patho-) physiology: An up to date review. Eckhard Klieser, et al. World J Gastrointest Pathophysiol. 2016 May 15;7(2):199-210. PMC4867399, Figure 2
Possible Homo sapiens genes, matched automatically to the figure's text: IL6, CXCL12, SMO, CXCR4, SHH, RAF1

Caption: Illustrated summary of Hedgehog pathway and its effetcs at different stages in the formation and progression of ductal pancreatic carcinoma. Stromal cells secrete CXCL12 that binds to its receptor CXCR4 of ductal pancreatic cancer (DPC) cells (paracrine) and of stromal cells themselves (autocrine) resulting in Shh expression. Shh, secreted by DPC cells, binds in a paracrine manner Smo on stromal cells of the tumor microenvironment ending up in IL-6 secretion, which is known to regulate the progression of precursor lesions and tumor formation. For details see chapter IV. Based on[,,]. CXCL12/CXCR4: CXC-motif-chemokine 12/CXC chemokine receptor type 4; ECM: Extracellular matrix; ERK: Extracellular signal-regulated kinases; Hh: Hedgehog; IκB: Inhibitor of kappa B; IKK: Inhibitor of nuclear factor kappa-B kinase; IL-6: Interleukin-6; MEK: Mitogen-activated protein kinase; NF-κB: nuclear factor-κB; Ptch: Patched; RAF1: V-Raf-1 murine leukemia viral oncogene homolog 1; Shh: Sonic Hh; Smo: Smoothened; STAT3: Signal transducer and activator of transcription 3; VEGF: Vascular endothelial growth factor.
